zinc bis(histidinate)
Mus musculus, Comparative Toxicogenomics Database, MeSH C088059

Zinc bis(histidinate) results in increased expression of mRNA:
- Hmox1, Mt1 (PMID 23085594)

Interactions in context:
- MTF1 gene mutant form promotes the reaction [zinc bis(histidinate) results in increased expression of MT1 mRNA] (PMID 23085594)
